A drug

[Properties]
* Formula: C4H12Si(C2H6OSi)n

[Efficacy]
* Antiflatulent, Lubricant, Hydrophobing

This drug is Dimeticone (JAN/INN).
KEGG drug D01540
Also called: Dimethicone (NF); Dimethylpolysiloxane

[Classification]
* Anatomical Therapeutic Chemical (ATC) classification > P ANTIPARASITIC PRODUCTS, INSECTICIDES AND REPELLENTS > P03 ECTOPARASITICIDES, INCL. SCABICIDES, INSECTICIDES AND REPELLENTS > P03A ECTOPARASITICIDES, INCL. SCABICIDES > P03AX Other ectoparasiticides, incl. scabicides > P03AX05 Dimeticone
* Therapeutic category of drugs in Japan > 2  Agents affecting individual organs > 23  Digestive organ agents > 231  Antidiarrheals, intestinal regulators > 2318  Dimethicones
* Risk category of Japanese OTC drugs > Third-class OTC drugs > Inorganic and organic chemicals > Dimeticone

[Comment]
* Therapeutic category: 2318
* ATC code: P03AX05
* Product: D01540<JP>

[Cross-references]
* CAS: 9006-65-9
* PubChem: 7848603
* ChEBI: 31498
* NIKKAJI: J2.214.716A
